MNXR181410: alcohol dehydrogenase [NAD(P)+]

Reaction: NADH + (S)-(-)-citronellal = (1S,2S,4R)-endo-fenchol + NAD(+)
Not balanced or not checked.
Compounds:
- NADH (MNXM10; chebi:57945), C21H27N7O14P2, charge -2, SMILES NC(=O)C1=CN([C@@H]2O[C@H](COP(=O)([O-])OP(=O)([O-])OC[C@H]3O[C@@H](N4C=NC5=C4N=CN=C5N)[C@H](O)[C@@H]3O)[C@@H](O)[C@H]2O)C=CC1
- (S)-(-)-citronellal (MNXM6560; chebi:368), C10H18O, charge 0, SMILES CC(C)=CCC[C@H](C)CC=O
- (1S,2S,4R)-endo-fenchol (MNXM1371317; chebi:15405), C10H18O, charge 0, SMILES CC1(C)[C@@H]2CC[C@@](C)(C2)[C@@H]1O
- NAD(+) (MNXM8; chebi:57540), C21H26N7O14P2, charge -1, SMILES NC(=O)C1=CC=C[N+]([C@@H]2O[C@H](COP(=O)([O-])OP(=O)([O-])OC[C@H]3O[C@@H](N4C=NC5=C4N=CN=C5N)[C@H](O)[C@@H]3O)[C@@H](O)[C@H]2O)=C1
EC numbers: 1.1.1.71 (alcohol dehydrogenase [NAD(P)(+)])

The same reaction in each source database:
- ModelSEED rxn36077 (alcohol dehydrogenase [NAD(P)+]; ALCOHOL-DEHYDROGENASE-NADP+-RXN.c.metaexp.CPD-685_CPD-7986_NAD_NADH; alcohol dehydrogenase [NAD(P)]; alcohol:NAD(P)+ oxidoreductase; aldehyde reductase (NADPH/NADH); retinal reductase): NAD + H+ + Fenchyl alcohol = NADH + (S)-(-)-Citronellal
